Organism: Homo sapiens

Steps (the source gives no order):

Reaction 1: an acyl-CoA + glycine => an N-acylglycine + CoA + H(+)
Glycine N-acyltransferase GLYAT (Mawal & Qureshi, 1994) and possibly GLYAT-like proteins transfer glycine to p-aminobenzoyl-CoA to form p-aminohippurate (PAH) (Furuya et al., 1995).
Reaction: Gly [mitochondrial matrix] + PABA-CoA [cytosol] => CoA [mitochondrial matrix] + PAH [cytosol] + H+ [mitochondrial matrix]
Enzyme or catalyst: GLYAT-like proteins [mitochondrial matrix], glycine N-benzoyltransferase activity (EC 2.3.1.71)
Where:
  Gly = glycine zwitterion
  PABA-CoA = 4-aminobenzoyl-CoA(4-)
  CoA = coenzyme A(4-)
  PAH = p-aminohippurate
  GLYAT-like proteins = any of GLYAT, GLYATL2, GLYATL1, GLYATL3
Evidence (PubMed): 7802672, 8582053

Reaction 2: an acyl-CoA + glycine => an N-acylglycine + CoA + H(+)
Glycine N-acyltransferase GLYAT (Mawal & Qureshi, 1994) and possibly GLYAT-like proteins transfer glycine to phenylacetyl-CoA to form N-phenylacetylglycine (Matsuo et al., 2012).
Reaction: Gly + phenylacetyl-CoA => CoA + phenylacetyl-Gly + H+
Location: mitochondrial matrix
Enzyme or catalyst: GLYAT-like proteins, glycine N-benzoyltransferase activity (EC 2.3.1.71)
Where:
  phenylacetyl-Gly = phenylacetylglycine(1-)
Evidence (PubMed): 7802672, 22475485
Follows, from another pathway: Synthesis of phenylacetyl CoA from phenylacetate and Coenzyme A

Genes (sub-pathways included) (9): ACSM1, ACSM2A, ACSM2B, ACSM4, ACSM5, GLYAT, GLYATL1, GLYATL2, GLYATL3

Name of the pathway: Conjugation of carboxylic acids
Reactome R-HSA-159424; GO: xenobiotic metabolic process (GO:0006805)

Parent pathway: Amino Acid conjugation
Sub-pathways:
- Conjugation of salicylate with glycine
- Conjugation of benzoate with glycine
- Conjugation of phenylacetate with glutamine

Xenobiotics and endogenous compounds containing carboxylate groups can be activated with coenzyme A to produce acyl-CoA thioesters and then conjugated with the amino groups of glycine or glutamine to form amide-linked conjugates. Clinically important substrates include benzoic acid, phenylacetic acid, and salicylic acid.